# NADH dehydrogenase (Ubiquinone) 1 alpha subcomplex, 9, 39kDa (gene NDUFA9, UniProt Q1JPF2, BMDBP00963)

Organism: Bos taurus
Type: enzyme
General function: Cell wall/membrane/envelope biogenesis

## Associated metabolites
Ubiquinone